Reaction: Econazole + CYP124 <-> Enzyme-ligand complex (SABIO-RK)

Mycobacterium tuberculosis: methyl-branched lipid omega-hydroxylase (EC 1.14.15.14), cyp124 (P9WPP3). Source: Biochemical and structural characterization of CYP124: a methyl-branched lipid omega-hydroxylase from Mycobacterium tuberculosis (PMID 19933331).
  CYP124 + Econazole => Enzyme-ligand complex